pol (ZFIN:ZDB-GENE-070117-2277)
Organism: Danio rerio
Type: Gene Ontology causal activity model

Annotated activities:
- ZDB-GENE-070117-2277 acts causally upstream of or within developmental pigmentation [PMID 9007256]